SynGO synapse annotation of Stx1b
GO-CAM causal activity model. Organism: Mus musculus.
Rationale: Mishima et al show that stx-1B deletion reduces the number of docked SVs and the reduces the expression levels of Munc18-1 (Fig. 1). Recordings of mEPSCs and mIPSCs suggest that stx-1B deletion reduces the readily releasable pool of synaptic vesicles, resulting in reduced mEPSC and mIPSC frequencies (Fig, 2). In contrast, no difference in kinetics and amplitude of evoked EPSC or IPSC between wt and KO was observed (Fig. 3). These data are explained by an increased turnover rate of vesicles in KO nerve terminals. Moreover, the levels of Munc-18 are reduced by 70%. The authors also confirm the severe inhibition of neurotransmitter release in syntaxin 1A/1B double knockouts, confirming the essential function of syntaxin 1 as one of the synaptic SNAREs in synaptic exocytosis.. Experimental description: Generation of syntaxin 1B knockout mice A BAC clone (37L7) containing a mouse syntaxin 1B gene was purchased from Invitrogen (Carlsbad, CA). Electron microscopy For electron microscopic analysis of the hippocampal synaptic structure, brains obtained from 7-day-old male mice were fixed with 2.5% glutaraldehyde.

Annotated activities:
1. activity of Stx1b [cell fractionation, cell-based assay, electron microscopy, electrophysiology assay, immunodetection assay, knockout, patch-clamp recording, qualitative western immunoblotting: PMID 24587181]
   part of: synaptic vesicle fusion to presynaptic active zone membrane (occurs in neuromuscular junction) [PMID 24587181]

Gene products: Stx1b